atp1a3a (ZFIN:ZDB-GENE-001212-7)
Organism: Danio rerio
Type: Gene Ontology causal activity model

Annotated activities:
- atp1a3a acts causally upstream of or within ventricular system development [mutant phenotype: PMID 23400780]
- atp1a3a acts causally upstream of or within locomotory behavior [mutant phenotype: PMID 23400780]